PIR3 (SGD:S000001646)
Organism: Saccharomyces cerevisiae S288C
Type: Gene Ontology causal activity model

Annotated activities:
- PIR3 acts in fungal-type cell wall organization [mutant phenotype: PMID 10407261]
- PIR3 has structural constituent of cell wall [direct assay: PMID 10407261]
Other statements:
- PIR3 (located in fungal-type cell wall) [direct assay: PMID 15781460]